adcyap1r1a (ZFIN:ZDB-GENE-050315-1)
GO-CAM causal activity model. Organism: Danio rerio.

Annotated activities:
- adcyap1r1a has G protein-coupled receptor activity [PMID 15713535]
- adcyap1r1a acts causally upstream of or within adenylate cyclase-modulating G protein-coupled receptor signaling pathway [PMID 15713535]
- adcyap1r1a acts causally upstream of or within phospholipase C-activating G protein-coupled receptor signaling pathway [PMID 18757498]